A KEGG ortholog group

This ortholog is glycosyltransferase EpsE.
KEGG ortholog K19423
Symbol: epsE
EC: 2.4.-.-

[Genes in model organisms]
Bacillus subtilis subsp. subtilis 168: epsE
